1G244
Type: synthetic organic

Targets:
- dipeptidyl peptidase 8 [DPP8] (inhibitor, inhibition, selective; pIC50 7.8; human; PMID 19439267)
- dipeptidyl peptidase 9 [DPP9] (inhibitor, inhibition, selective; pIC50 7.3; human; PMID 19439267)